MNXR114885: long-chain-3-hydroxyacyl-CoA dehydrogenase

Reaction: NADH + a long-chain 3-oxoacyl-CoA = a long-chain (3S)-3-hydroxyacyl-CoA + NAD(+)
Not balanced or not checked.
Compounds:
- NADH (MNXM10; chebi:57945), C21H27N7O14P2, charge -2, SMILES NC(=O)C1=CN([C@@H]2O[C@H](COP(=O)([O-])OP(=O)([O-])OC[C@H]3O[C@@H](N4C=NC5=C4N=CN=C5N)[C@H](O)[C@@H]3O)[C@@H](O)[C@H]2O)C=CC1
- a long-chain 3-oxoacyl-CoA (MNXM96204; metacycM:Long-Chain-oxoacyl-CoAs), C34H53N7O18P3S*, charge -4, SMILES [*]CCCCCCCCCCC(=O)CC(=O)SCCNC(=O)CCNC(=O)[C@H](O)C(C)(C)COP(=O)([O-])OP(=O)([O-])OC[C@H]1O[C@@H](N2C=NC3=C2N=CN=C3N)[C@H](O)[C@@H]1OP(=O)([O-])[O-]
- a long-chain (3S)-3-hydroxyacyl-CoA (MNXM114627; metacycM:Long-Chain-3S-Hydroxyacyl-CoAs), C34H55N7O18P3S*, charge -4, SMILES [*]CCCCCCCCCC[C@H](O)CC(=O)SCCNC(=O)CCNC(=O)[C@H](O)C(C)(C)COP(=O)([O-])OP(=O)([O-])OC[C@H]1O[C@@H](N2C=NC3=C2N=CN=C3N)[C@H](O)[C@@H]1OP(=O)([O-])[O-]
- NAD(+) (MNXM8; chebi:57540), C21H26N7O14P2, charge -1, SMILES NC(=O)C1=CC=C[N+]([C@@H]2O[C@H](COP(=O)([O-])OP(=O)([O-])OC[C@H]3O[C@@H](N4C=NC5=C4N=CN=C5N)[C@H](O)[C@@H]3O)[C@@H](O)[C@H]2O)=C1
EC numbers: 1.1.1.211 (long-chain-3-hydroxyacyl-CoA dehydrogenase)

The same reaction in each source database:
- MetaCyc 1.1.1.211-RXN: a long-chain (3S)-3-hydroxyacyl-CoA + NAD+ <=> a long-chain 3-oxoacyl-CoA + NADH + H+
